# CALCRL+RAMP2
Organism: Homo sapiens

Ligands in cell-cell communication lists:
1. ADM2 (Protein ADM2): listed by CellPhoneDB v5, OmniPath ligrecextra; Signaling by Adrenomedullin; ligand-receptor
2. CALCA (Calcitonin gene-related peptide 1): listed by ICELLNET (via LIANA), LIANA consensus
3. ADM (Pro-adrenomedullin): listed by Baccin 2019 (via LIANA)
4. IAPP (Islet amyloid polypeptide): listed by ICELLNET v2; PMID 15361343